Pathway figure: Possible mechanisms for neuroprotection of G-CSF in cerebral ischemia and neurodegeneration
Paper: Cell biology and clinical promise of G-CSF: immunomodulation and neuroprotection. Bao-Guo Xiao, et al. J Cell Mol Med. 2007 Nov;11(6):1272-1290. PMC4401293, F3
Possible Homo sapiens genes, matched automatically to the figure's text: CSF3, CSF3R, EPHB2, MAPK1, MAPK3, AKT1, AKT2, AKT3, PIK3CA, PIK3CB, PIK3CD, PIK3CG, PIK3R3, PIK3R4, PIK3R5, PIK3R6, PIK3R1, PIK3R2, CXCL12, CXCR4, VEGFA, VEGFB, VEGFC, VEGFD, PGF, BDNF, BDNF-AS

Caption: Possible mechanisms for neuroprotection of G-CSF in cerebral ischemia and neurodegeneration. G-CSF provokes multiple intracellular signal transductions including Jak/Stat, ERK and PI3K/Akt in neuroprotection. (1) Anti-apoptosis: G-CSF mediates antiapoptotic pathway through ERK or/and JAK/Stat signalling activation and subsequent upregulation of bcl-2 and inhibition of caspase- 3; (2) Neuronal differentiation: Stat regulates VEGF expression, or G-CSF activates endothelial cells to release BDNF.VEGF, BDNF and activated PI3K/Akt promote neurogenesis (3) Angiogenesis: G-CSF stimulates neutrophils or astrocytes to secrete VEGF, or directly mobilizes circulating endothelial progenitor cells (cEPCs) to promote angiogenesis within the CNS; and (4) The mobilization of autologous hemopoietic stem cells: G-CSF triggers the mobilization of autologous hemopoietic stem cells that migrate into ischemic brain, and thus significantly improve lesion repair.
